Organism: Mus musculus

Receptors in cell-cell communication lists:
Cysltr1 (Cysteinyl leukotriene receptor 1): listed by MEBOCOST; metabolite receptor
Gpr183 (G protein-coupled receptor 183): listed by MEBOCOST; metabolite receptor
Lpar2 (Lysophosphatidic acid receptor 2): listed by MEBOCOST; metabolite receptor
Mvk (Mevalonate kinase): listed by MEBOCOST; metabolite enzyme
Sucnr1 (Succinate receptor 1): listed by MEBOCOST; metabolite receptor

Ligand: Farnesyl pyrophosphate